Reaction: tetracenomycin F1 (MNXM1371568) + H(+) (MNXM1) + H2O (WATER) = Tetracenomycin-F2 (MNXM1372099)
Mass and charge balanced.
Compounds:
- tetracenomycin F1 (MNXM1371568; chebi:74931), C20H13O7, charge -1, SMILES CC1=C2C(=CC(O)=C1C(=O)[O-])C=C1CC3=C(C(=O)C1=C2O)C(O)=CC(O)=C3
- H(+) (MNXM1; mnx:PROTON), H, charge 1, SMILES [H+]
- H2O (WATER; mnx:WATER), H2O, charge 0, SMILES [H]O[H]
- Tetracenomycin-F2 (MNXM1372099; chebi:198329), C20H16O8, charge 0, SMILES CC(=O)C1=C(/C=C(/O)CC(=O)O)C=C2C=C3C=C(O)C=C(O)C3=C(O)C2=C1O

The same reaction in each source database:
- KEGG: Tetracenomycin F2 <=> Tetracenomycin F1 + H2O

Names: tetracenomycin-F2 hydro-lyase (tetracenomycin-F1-forming); tetracenomycin F2 cyclase
EC numbers: 4.2.1.154 (tetracenomycin F2 cyclase)
Source identifiers: KEGG R06699
MetaNetX MNXR149655
